Candidate Homo sapiens genes, from OCR of the figure and alias matching: LEP, PTGER1, PTGER2, SPAG11B, PRKAR1A, PRKAR1B, PRKAR2A, PRKAR2B, PRKACA, PRKACB, PRKACG, DHH, IHH, SHH, IL6, TNFSF11, NR1H2, NR1H3, BTF3P11, TNFRSF11B

Caption: Oxidized lipids and cholesterol break the bone homeostasis between osteogenesis and osteolysis. Oxidized lipids act on the receptor EP1/TP on osteoblasts to induce the cAMP/PKA pathway in osteoblasts, leading to the release of cytokines. Oxidized lipids also act directly on EP2/DP receptors on osteoclasts to promote osteoclast differentiation via the cAMP/PKA pathway. Cholesterol binds to Smoothened protein and activates the Hedgehog signaling pathway, thereby inhibiting osteoblast differentiation. The intermediate metabolite of cholesterol, 27-hydroxycholesterol, acts on liver X receptors (LXRs) and increases the RANKL/OPG ratio, leading to the inhibition of osteoclast differentiation. PKA, cAMP-dependent protein kinase; RANKL, receptor activator of nuclear factor-kappa B ligand; OPG, osteoprotegerin.
Paper: The role of lipid metabolism in osteoporosis: Clinical implication and cellular mechanism. Jing Zhang, et al. Genes Dis. 2024 Jul;11(4):101122. PMC10958717, F3
Pathway figure: Oxidized lipids and cholesterol break the bone homeostasis between osteogenesis and osteolysis
